isopropyl-9H-thioxanthen-9-one
Rattus norvegicus, Comparative Toxicogenomics Database, MeSH C518329

Isopropyl-9H-thioxanthen-9-one results in increased expression of mRNA:
- Areg, B3gnt7, Cyp1a1, Cyp1a2, Cyp1b1, Cyp3a62, Ereg, Gsta2, Ly6i, Myo9b, Nqo1 (PMID 20558275)

Isopropyl-9H-thioxanthen-9-one results in increased activity of promoter:
- Ahr (PMID 20558275)

Isopropyl-9H-thioxanthen-9-one results in decreased expression of mRNA:
- Snap25 (PMID 20558275)
